FADA, palmitate desaturase (Arabidopsis thaliana)
=================================================

Lipid-related gene in the LIPID MAPS Proteome Database (LMP010214). Gene ID 828811. UniProt Q9SZ42.

Synonyms: F10M23.370; F10M23_370; FAD4; FADA; FATTY ACID DESATURASE 4; fatty acid desaturase A
Alternate names: palmitate desaturase
EC Number: 1.14.19.-
Summary: Encodes an unusual palmitate desaturase that is highly substrate specific. It introduces a delta-3 trans double bond at palmitate at the sn-2 position of phosphatidylglycerol.
Disruption Phenotype: Missing a chloroplast-specific phosphatidylglycerol molecular species that carries a delta 3- trans-hexadecenoic acid in the sn-2 position of its core glyceryl moiety. {ECO:0000269 PubMed:17796728, ECO:0000269 PubMed:19682287}.
Function: Fatty acid desaturase involved in the production of chloroplast-specific phosphatidylglycerol molecular species. Catalyzes the formation of a trans double bond introduced close to the carboxyl group of palmitic acid, which is specifically esterified to the sn-2 glyceryl carbon of phosphatidylglycerol. {ECO:0000269 PubMed:17796728, ECO:0000269 PubMed:19682287}.
Pathway: Lipid metabolism; fatty acid metabolism.
Similarity: Belongs to the fatty acid desaturase family. {ECO:0000305}.
Subcellular Location: Plastid, chloroplast membrane {ECO:0000269 PubMed:19682287}; Multi-pass membrane protein {ECO:0000269 PubMed:19682287}.
GO function: delta 3-trans-hexadecenoic acid phosphatidylglycerol desaturase activity (IMP)
GO process: phosphatidylglycerol metabolic process (IMP); response to karrikin (IEP); unsaturated fatty acid biosynthetic process (IMP)
GO component: chloroplast (IDA); chloroplast membrane (IDA); integral component of membrane (IEA)
Domains: B-domain containing protein Kua